Pathway figure: Basic helix–loop–helix protein E47-mediated p21Waf1/Cip1 gene expression regulates apoptosis of intestinal epithelial cells
Paper: Basic helix–loop–helix protein E47-mediated p21Waf1/Cip1 gene expression regulates apoptosis of intestinal epithelial cells. Sujoy Bhattacharya, et al. Biochem J. 2007 Oct 15;407(Pt 2):243-254. PMC2049013, S1
Possible Homo sapiens genes, matched automatically to the figure's text: CDKN1A, BCAR1, TCF3

Caption: Polyamine depletion inhibits E47 transcription which in turn increases p21Cip1 gene expression and protects IEC-6 cells from TNFα- and CHX-mediated apoptosis. Polyamine depletion also decreases caspase 3 activity, sustaining the phosphorylation of p130Cas and preventing the cleavage of p130Cas, which generates 31 kDa Cas. The 31 kDa Cas inhibits p21Cip1 expression and sensitizes cells to apoptosis. (↓ and ⊥ refer to activation and inhibition respectively).
